SIRT2 gene has a classic SRE element, is a downstream target of serum response factor and is likely activated during serum stimulation
SIRT2 gene has a classic SRE element, is a downstream target of serum response factor and is likely activated during serum stimulation. Xiaomin Zhang, et al. PLoS One. 2017;12(12):e0190011. PMC5739444, F7

This model is proposed based on the findings observed in the present study and data in the literature [,,,]. T, refers to TCF family of SRF cofactors. M, refers to myocardin-related transcription factor (MRTF) SRF cofactors.

Candidate Homo sapiens genes, from OCR of the figure and alias matching: SRF, RHO, SIRT2
Candidate Mus musculus genes, from OCR of the figure and alias matching: Srf, Rho, Sirt2
